arginine/ornithine succinyltransferase AI subunit (aruF, PA0896)

Organism: Pseudomonas aeruginosa PAO1
Location: Cytoplasmic
General function: arginine catabolic process, arginine catabolic process
Specific function: arginine N-succinyltransferase activity

Gene Ontology:
Function: arginine N-succinyltransferase activity
Process: arginine catabolic process; arginine catabolic process